Ligand: kal-1
Organism: Caenorhabditis elegans

Receptors in cell-cell communication lists:
- egl-15 (Myoblast growth factor receptor egl-15): listed by Armingol 2022; Cell migration; secreted; Anosmin to FGF-R; literature supported
- sax-7: listed by Armingol 2022; Cell migration; secreted; Anosmin to CAMs; literature supported